MNXR122429: (+)-piperitol/(+)-sesamin synthase

Reaction: (+)-sesamin (MNXM725948) + an oxidized flavin (MNXM729100) + 2 H2O (WATER) = a reduced flavin (MNXM728238) + O2 (MNXM735438) + (+)-piperitol (MNXM7909)
Not balanced or not checked.
EC numbers: 1.14.19.74 ((+)-piperitol/(+)-sesamin synthase)

The same reaction in each source database:
- MetaCyc RXN-8696: (+)-piperitol + a reduced [NADPH-hemoprotein reductase] + dioxygen => (+)-sesamin + an oxidized [NADPH-hemoprotein reductase] + 2 H2O
